Organism: Haemophilus influenzae (strain PittEE)

Member: Fructose-1,6-bisphosphatase class 1, gene fbp (CGSHiEE_05925), UniProt A5UCP1, EC 3.1.3.11
  beta-D-fructose 1,6-bisphosphate + H2O = beta-D-fructose 6-phosphate + phosphate [RHEA:11064]
  Cofactors: Mg(2+)
  Location: Cytoplasm
  Evidence for the pathway: by sequence model
Member: Phosphoenolpyruvate carboxykinase (ATP), gene pckA (CGSHiEE_08015), UniProt A5UDR5, EC 4.1.1.49
  oxaloacetate + ATP = phosphoenolpyruvate + ADP + CO2 [RHEA:18617]
  Cofactors: Mn(2+)
  Location: Cytoplasm
  Evidence for the pathway: by sequence model
Member: Glucose-6-phosphate isomerase, gene pgi (CGSHiEE_05470), UniProt A5UCG6, EC 5.3.1.9
  alpha-D-glucose 6-phosphate = beta-D-fructose 6-phosphate [RHEA:11816]
  Location: Cytoplasm
  Function: Catalyzes the reversible isomerization of glucose-6-phosphate to fructose-6-phosphate.
  Evidence for the pathway: by sequence model
Member: Triosephosphate isomerase, gene tpiA (CGSHiEE_08705), UniProt A5UE39, EC 5.3.1.1
  D-glyceraldehyde 3-phosphate = dihydroxyacetone phosphate [RHEA:18585]
  Location: Cytoplasm
  Evidence for the pathway: by sequence model

Pathway: gluconeogenesis (carbohydrate biosynthesis) in Haemophilus influenzae (strain PittEE).
